Pathway figure: Scavenging intracellular ROS attenuates PCS triggered osteogenesis through pERK signaling pathway and NFKB activation in HASMC
Paper: Scavenging Intracellular ROS Attenuates p-Cresyl Sulfate-Triggered Osteogenesis through MAPK Signaling Pathway and NF-κB Activation in Human Arterial Smooth Muscle Cells. Jia-Feng Chang, et al. Toxins (Basel). 2020 Aug;12(8):472. PMC7472002, Figure 6
Automatic matches of the figure's words to Homo sapiens gene names (unchecked): NLRP1, EIF2AK3, NFKB1, NFKB2, REL, RELA, RELB, IKBKB, RUNX2

Caption: Scavenging intracellular ROS attenuates PCS triggered osteogenesis through pERK signaling pathway and NF-κB activation in HASMC. The exposure to PCS directly trigger intracellular ROS, phosphorylation of ERK/p38/pJNK and nuclear translocation of NF-κB that drive context-specific gene/protein expression (Runx2 and ALP) in HASMC. Notably, intracellular ROS scavenger NAC attenuated pERK MAPK cascade and downstream osteogenic differentiation. Thus pERK/NF-κB pathway may act as the key signaling transduction in the mechanism of HASMC osteogenesis. In light of this, PCS may act as a pro-osteogenic and pro-calcific toxin. From the perspective of translation to humans, PCS and intracellular ROS serve as potential therapeutic targets for uremic vascular calcification in CKD patients. ALP, alkaline phosphatase; CKD, chronic kidney disease; ERK, extracellular signal-regulated kinase; HASMC, human arterial smooth muscle cells; JKK, c-Jun N-terminal kinase; MAPK, mitogen-activated protein kinase; NAC, N-acetyl-L-cysteine; NF-κB, nuclear factor-κB; PCS, p-cresyl sulfate; p, phosphorylation; ROS, reactive oxygen species; Runx2, runt-related transcription factor 2.
